Reaction: NAD+ + H2O + Docosanal <-> NADH + H+ + Behenic acid (SABIO-RK)

Homo sapiens: long-chain-aldehyde dehydrogenase (EC 1.2.1.48). Source: Human liver fatty aldehyde dehydrogenase: microsomal localization, purification, and biochemical characterization (PMID 9133646).
  NAD+ + H2O + Docosanal => Behenic acid + NADH; tissue liver; pH 9.8, 37 °C; Km(Docosanal) 3.6e-05 M, concentration(NAD+) 0.0015 M, Vmax/Km(Docosanal) 11.67 l g^-1 s^-1, Vmax 0.0004167 mol s^-1 g^-1, concentration(unknown compound) 0.005 mg/ml